LZTS1-AS1 (Homo sapiens): relations recorded in Comparative Toxicogenomics Database

LZTS1-AS1 is affected by benzo[e]pyrene [PMID 30157460]; methapyrilene [PMID 30157460].